MNXR131909: type 1 galactoside alpha-(1,2)-fucosyltransferase

Reaction: GDP + Glycoprotein L-fucose = GDP-L-fucose + a glycoprotein
Not balanced or not checked.
Compounds:
- GDP (MNXM1103285; chebi:58189), C10H12N5O11P2, charge -3, SMILES NC1=NC2=C(N=CN2[C@@H]2O[C@H](COP(=O)([O-])OP(=O)([O-])[O-])[C@@H](O)[C@H]2O)C(=O)N1
- Glycoprotein L-fucose (MNXM167859; sabiorkM:28646)
- GDP-L-fucose (MNXM1364175; chebi:17009), C16H25N5O15P2, charge 0, SMILES C[C@@H]1OC(OP(=O)(O)OP(=O)(O)OC[C@H]2O[C@@H](N3C=NC4=C3N=C(N)NC4=O)[C@H](O)[C@@H]2O)[C@@H](O)[C@H](O)[C@@H]1O
- a glycoprotein (MNXM39799; metacycM:Glycoproteins), C28H47N5O18, charge 0, SMILES CC(O)=N[C@H]1[C@H](O[C@H]2[C@H](O)[C@@H](N=C(C)O)C(N=C(O)C[C@H](N=C(C)O)C(=N)O)O[C@@H]2CO)O[C@H](CO)[C@@H](O[C@@H]2O[C@H](CO)[C@@H](O)[C@H](O)[C@@H]2O)[C@@H]1O
EC numbers: 2.4.1; 2.4.1.69 (type 1 galactoside alpha-(1,2)-fucosyltransferase)

The same reaction in each source database:
- SABIO-RK 13280: GDP-L-fucose + Glycoprotein = GDP + Glycoprotein L-fucose
